Organism: Sinorhizobium medicae (strain WSM419) (Ensifer medicae)

Sub-pathway: L-isoleucine from 2-oxobutanoate
Step 2 of 4: Ketol-acid reductoisomerase (NADP(+)), gene ilvC (Smed_1962), UniProt A6UAW6, EC 1.1.1.86
  (2R)-2,3-dihydroxy-3-methylbutanoate + NADP(+) = (2S)-2-acetolactate + NADPH + H(+) [RHEA:22068]
  (2R,3R)-2,3-dihydroxy-3-methylpentanoate + NADP(+) = (S)-2-ethyl-2-hydroxy-3-oxobutanoate + NADPH + H(+) [RHEA:13493]
  Cofactors: Mg(2+)
  Function: Involved in the biosynthesis of branched-chain amino acids (BCAA). Catalyzes an alkyl-migration followed by a ketol-acid reduction of (S)-2-acetolactate (S2AL) to yield (R)-2,3-dihydroxy-isovalerate. In the isomerase reaction, S2AL is rearranged via a Mg-dependent methyl migration to produce 3-hydroxy-3-methyl-2-ketobutyrate (HMKB). In the reductase reaction, this 2-ketoacid undergoes a metal-dependent reduction by NADPH to yield (R)-2,3-dihydroxy-isovalerate.
  Evidence for the pathway: by sequence model
Step 3 of 4: Dihydroxy-acid dehydratase, gene ilvD (Smed_2723), UniProt A6UD23, EC 4.2.1.9
  (2R)-2,3-dihydroxy-3-methylbutanoate => 3-methyl-2-oxobutanoate + H2O [RHEA:24809]
  (2R,3R)-2,3-dihydroxy-3-methylpentanoate => (S)-3-methyl-2-oxopentanoate + H2O [RHEA:27694]
  Cofactors: [2Fe-2S] cluster, Mg(2+)
  Evidence for the pathway: by sequence model

Pathway: L-isoleucine biosynthesis (amino-acid biosynthesis) in Sinorhizobium medicae (strain WSM419) (Ensifer medicae).
